CIT
Organism: Homo sapiens
Modification: phosphorylation
Protein name: Citron Rho-interacting kinase

Substrates and sites (the sources may list a subunit or partner of the modifying enzyme):
- MYL9: Thr19 [HPRD, PhosphoSite, Reactome, SIGNOR, phosphoELM; PMID 21457715]; Ser20 [HPRD, PhosphoSite, Reactome, SIGNOR, phosphoELM; PMID 21457715]
- SRF: Thr159 [PhosphoSite, phosphoELM]